Relations of Homo sapiens AMY1B in Comparative Toxicogenomics Database, through Pathway Commons
This database curates links between chemicals and genes. Its gene-to-gene pairs are inferred by rule, often only because both genes are linked to the same chemical, so the cited papers may not show a direct effect.

AMY1B is affected by CGP 52608 [PMID 28238834]; butan-1-ol [PMID 29432896]; ethanol [PMID 29432896]; thapsigargin [PMID 22378314]; tunicamycin [PMID 22378314].
AMY1B is in a complex with RORA.